Eladocagene exuparvovec (USAN/INN)
KEGG drug D12407
Also called: Eladocagene exuparvovec-tneq; Kebilidi (TN); Upstaza (TN)

Properties:
  Type: Gene therapy product

Efficacy:
  Nervous system disease agent

Diseases:
  Aromatic L-amino acid decarboxylase deficiency

Targets:
  DDC* [HSA_VAR:1644v1]

Pathways of the targets:
  Tyrosine metabolism (hsa00350)
  Tryptophan metabolism (hsa00380)

Networks:
  Dopamine and serotonin metabolism (nt06028)

Classification:
  Anatomical Therapeutic Chemical (ATC) classification > A ALIMENTARY TRACT AND METABOLISM > A16 OTHER ALIMENTARY TRACT AND METABOLISM PRODUCTS > A16A OTHER ALIMENTARY TRACT AND METABOLISM PRODUCTS > A16AB Enzymes > A16AB26 Eladocagene exuparvovec
  Target-based classification of drugs > Enzymes > Lyases (EC4) > Carboxy-lyases > DDC* [HSA_VAR:1644v1]
  New drug approvals in the USA [br08319.html] > Cellular and gene therapy products
  New drug approvals in Europe [br08329.html] > European public assessment reports (EPAR) authorised medicine
  New drug approvals in Europe [br08329.html] > Cellular and gene therapy products
  New drug approvals in the USA, Europe and Japan [br08328.html] > Approval dates by FDA, EMA and PMDA
  Pharmacogenomic biomarkers [br08341.html] > Germline mutations in genetic disorder treatments

Comment:
  Recombinant AAV2 vector containing the human cDNA for the DDC geneTreatment of AADC deficiency
  ATC code: A16AB26
  Product: D12407<US>

Cross-references:
  CAS: 2098615-91-7
  PubChem: 497620820
